Alanine
Pimephales promelas, Comparative Toxicogenomics Database, MeSH D000409

Effects on cell and tissue processes:
- [N-(1,3-dimethylbutyl)-N'-phenyl-p-phenylenediamine quinone affects amino acid metabolic process] which results in decreased abundance of Alanine, in Liver (PMID 37451416)
- [N-(1,3-dimethylbutyl)-N'-phenyl-p-phenylenediamine quinone affects amino acid metabolic process] which results in increased abundance of Alanine, in Gills (PMID 37451416)
